HMG20B
Type: protein
Organism: Homo sapiens
Identifier: Q9P0W2
Protein name: SWI/SNF-related matrix-associated actin-dependent regulator of chromatin subfamily E member 1-related

Curated causal relations that act on it:
MID1 (E3 ubiquitin-protein ligase MID1) destabilizes HMG20B by polyubiquitination.
  Evidence (PMID 28760657; Homo sapiens, HEK-293 cell): The E3 ubiquitin ligase MID1/TRIM18 promotes atypical ubiquitination of the BRCA2-associated factor 35, BRAF35. MID1 is implicated in BRAF35 ubiquitination promoting atypical poly-ubiquitination via K6-, K27- and K29-linkages. We found that MID1 depletion alters BRAF35 localization in these structures and increases BRAF35 stability affecting its cytoplasmic abundance